MNXR107479: monophenol,L-dopa:oxygen oxidoreductase

Reaction: NADH (MNXM10) + H(+) (MNXM1) + tyramine (MNXM603) + O2 (MNXM735438) = dopamine (MNXM205) + NAD(+) (MNXM8) + H2O (WATER)
Mass and charge balanced.
Compounds:
- NADH (MNXM10; chebi:57945), C21H27N7O14P2, charge -2, SMILES NC(=O)C1=CN([C@@H]2O[C@H](COP(=O)([O-])OP(=O)([O-])OC[C@H]3O[C@@H](N4C=NC5=C4N=CN=C5N)[C@H](O)[C@@H]3O)[C@@H](O)[C@H]2O)C=CC1
- H(+) (MNXM1; mnx:PROTON), H, charge 1, SMILES [H+]
- tyramine (MNXM603; chebi:327995), C8H12NO, charge 1, SMILES [NH3+]CCC1=CC=C(O)C=C1
- O2 (MNXM735438; chebi:15379), O2, charge 0, SMILES O=O
- dopamine (MNXM205; chebi:59905), C8H12NO2, charge 1, SMILES [NH3+]CCC1=CC=C(O)C(O)=C1
- NAD(+) (MNXM8; chebi:57540), C21H26N7O14P2, charge -1, SMILES NC(=O)C1=CC=C[N+]([C@@H]2O[C@H](COP(=O)([O-])OP(=O)([O-])OC[C@H]3O[C@@H](N4C=NC5=C4N=CN=C5N)[C@H](O)[C@@H]3O)[C@@H](O)[C@H]2O)=C1
- H2O (WATER; mnx:WATER), H2O, charge 0, SMILES [H]O[H]
EC numbers: 1.14.13.-; 1.14.18.1 (tyrosinase)

The same reaction in each source database:
- KEGG R02383 (monophenol,L-dopa:oxygen oxidoreductase): Tyramine + Oxygen + NADH + H+ <=> Dopamine + NAD+ + H2O
- ModelSEED rxn01716 (Monophenol,L-dopa:oxygen oxidoreductase; R02383): NADH + O2 + H+ + Tyramine = H2O + NAD + Dopamine
